Reaction: L-leucine (MNXM1106761) [side 1] + Na(+) (MNXM27) [side 2] + L-serine (MNXM737787) [side 2] = L-leucine (MNXM1106761) [side 2] + Na(+) (MNXM27) [side 1] + L-serine (MNXM737787) [side 1]
Mass and charge balanced. Transport between compartments.

The same reaction in each source database:
- BiGG: Sodium [cytosol] + L-Serine [cytosol] + L-Leucine [extracellular] = L-Leucine [cytosol] + Sodium [extracellular] + L-Serine [extracellular]
- VMH: Sodium [extracellular] + L-serine [extracellular] + L-leucine [cytosol] => Sodium [cytosol] + L-serine [cytosol] + L-leucine [extracellular]

Names: Y+LAT2 Utilized transport

Source identifiers: BiGG r1725, VMH r1725
MetaNetX MNXR105654
